TBX2: pathway-derived functional interactions
Reactome functional interaction network. Organism: Homo sapiens.

- TBX2 is acted on by [expression control] CTBP2, CTCF, EP300, GATA2, JUN, MAX, MYC, SUZ12.